Data on one enzyme class from the literature (BRENDA) (part 28 of 30)
Reaction: [a protein]-serine/threonine phosphate + H2O = [a protein]-serine/threonine + phosphate

Enzyme: EC 3.1.3.16: protein-serine/threonine phosphatase.
Names used:
- PP1gamma1; Rattus norvegicus, Mus musculus [Meiselbach 2006, Shmueli 2006]
- PP2; Homo sapiens [Sahin 2008]
- PP2A; Mus musculus, Rattus norvegicus, Bos taurus, Oryctolagus cuniculus, Neurospora crassa, Lingulodinium polyedra, Homo sapiens, Saccharomyces cerevisiae, Oryza sativa, Xenopus laevis, Tulipa gesneriana, Arabidopsis thaliana, Drosophila melanogaster, Ipomoea batatas [Kloeker 2003, Hall 2006, Zhang 2005a, Gallego 2005, Haneda 2004, Hatori 2004, Anderson 2004, Koren 2004, Gibbons 2005, Kray 2005, Van Kanegan 2005, Thelin 2005, Adams 2005, Takahashi 2006, Crossthwaite 2006, Yu 2005, Chung 2007, El-Armouche 2006, Escargueil 2007, Codreanu 2006, Yamaguchi 2006, Kochinyan 2007, Baek 2007, Miglietta 2006, Bos 2006]
- PP2A; further papers [Terry 2006, Avci 2007, Azad 2006, Jang 2007, Ricotta 2008, Tao 2006, Prickett 2007, Chen 2007, Cho 2007, Blakeslee 2008, Hombauer 2007, Eichhorn 2007, Dimitropoulou 2007, Eichhorn 2009, Deng 2009a, Yi 2008, Brandt 2008, Kim 2008, Gushiken 2008, Pal 2008, Yoo 2008, Kelker 2009, Wang 2008b, Wilkerson 2008, Zhao 2008]
- PP2A; further papers [Li 2008, Xu 2008, Van Kanegan 2009, Li 2009, Martin 2008, Wang 2008c, Volpe 2009, Kilili 2010, Nicolaou 2009b, Shi 2012, Sents 2013, Amsailale 2014, Haeseleer 2013, Taira 2013, Kasa 2013, Chen 2014, Uhrig 2013, Heijman 2017, Calvayrac 2018, Xu 2017]
- PP2A Calpha; Mus musculus [Okamura 2013]
- PP2A-B; Drosophila melanogaster [Vereshchagina 2008]
- PP2A-B56gamma; Homo sapiens [Cho 2007]
- PP2A-C (PP2A catalytic subunit); Mus musculus, Rattus norvegicus [Yoo 2008]
- PP2Aalpha; Homo sapiens [Cohen 2004]
- PP2ABAC (B subunit-containing heterotrimeric PP2A holoenzyme); Saccharomyces cerevisiae [Li 2008]
- PP2Abeta; Homo sapiens [Cohen 2004]
- PP2Ac; Neurospora crassa, Fusarium verticillioides, Rattus norvegicus [Choi 2008, Foley 2007]
- PP2Ac (catalytic subunit); Pyricularia oryzae [Du 2013]
- PP2Ac (catalytic subunit of PP2A); Mus musculus [Kim 2008]
- PP2Ac (catalytic subunit of protein phosphatase 2A); Homo sapiens [Eichhorn 2009, Gushiken 2008]
- PP2Acalpha; Homo sapiens [Cohen 2004, Rubiolo 2012]
- PP2Acbeta; Homo sapiens [Cohen 2004]
- PP2AI; Zea mays [Awotunde 2000]
- PP2AII; Zea mays [Awotunde 2000]
- PP2B; Saccharomyces cerevisiae, Schizosaccharomyces pombe, Candida albicans, Cryptococcus neoformans, Homo sapiens, Rattus norvegicus [Hilioti 2004, Xie 2006, Yi 2008, Xie 2009, Juhasz 2009, Heijman 2017]
- PP2B (also known as calcineurin); Homo sapiens [Wang 2008c]
- PP2B (isoform); Bos taurus [Zhang 2013]
- PP2Balpha; Homo sapiens [Cohen 2004]
- PP2Bbeta; Homo sapiens [Cohen 2004]
- PP2Bgamma; Homo sapiens [Cohen 2004]
- PP2C; Salmonella enterica, Homo sapiens, Schizosaccharomyces pombe, Candida albicans, Arabidopsis thaliana [Lai 2005, Kajino 2006, Rogers 2006, Madrid 2007, Fan 2009, Moes 2008]
- PP2C epsilon; Homo sapiens [Jin 2004]
- PP2C phosphatase; Homo sapiens, Bacillus subtilis [Harvey 2004, Janczarek 2018]
- PP2C-epsilon; Homo sapiens [Jin 2004]
- PP2C-like phosphatase; Escherichia coli [Rajagopalan 2018]
- PP2Calpha; Homo sapiens [Cohen 2004]
- PP2Calpha (isoform); Homo sapiens [Lu 2008]
- PP2Calpha phosphatase; Rattus norvegicus [Yokoyama 1996]
- PP2Cbeta; Homo sapiens [Cohen 2004]
- PP2Cbeta (isoform); Homo sapiens [Lu 2008]
- PP2Cdelta; Homo sapiens [Cohen 2004]
- PP2CE; Homo sapiens [Jin 2004]
- PP2Cepsilon (isoform); Homo sapiens [Lu 2008]
- PP2Ceta (isoform); Homo sapiens [Lu 2008]
- PP2Cgamma; Homo sapiens [Cohen 2004]
- PP2Cgamma (isoform); Homo sapiens [Lu 2008]
- PP2Ckappa (isozyme); Homo sapiens [Dai 2006]
- PP2Cm (isoform); Homo sapiens [Lu 2008]
- PP2CR; Homo sapiens [Yamaguchi 2006]
- PP3; Bos taurus [Honkanen 1991, Zhang 2013]
- Pp4; Mus musculus, Rattus norvegicus, Bos taurus, Homo sapiens, Drosophila melanogaster, Saccharomyces cerevisiae, Arabidopsis thaliana, Caenorhabditis elegans [Kloeker 2003, Cohen 2004, Cohen 2005, Zhang 2005b, Mihindukulasuriya 2004, Mourtada-Maarabouni 2008, Chen 2008a, Toyo-oka 2008]
- PP4c (catalytic subunit of protein phosphatase 4); Homo sapiens [Mourtada-Maarabouni 2008]
- PP4c (protein phosphatase 4 catalytic subunit); Mus musculus [Toyo-oka 2008]
- PP5; Rattus norvegicus, Homo sapiens, Drosophila melanogaster, Trypanosoma brucei, Plasmodium falciparum, Leishmania major, Arabidopsis thaliana [de la Fuente van Bentem 2003, Cohen 2004, Chinkers 2004, Swingle 2004, Zhou 2004, Gentile 2006, Anderson 2006, Shah 2006, Golden 2008a, Kang 2009, Jones 2008, Norris-Mullins 2014, Park 2012, Uhrig 2013, Zhi 2015]
- PP5 (the catalytic domain of PP5 was originally designated as PP3); Homo sapiens [Golden 2008b]
- PP5 protein phosphatase; Rattus norvegicus [Gentile 2006]
- PP6; Mus musculus, Rattus norvegicus, Bos taurus, Homo sapiens [Kloeker 2003, Cohen 2004, Stefansson 2008]
- PP6 (a type 2A protein phosphatase); Homo sapiens [Kajino 2006]
- PP6R1 (regulatory subunit of protein phosphatase 6, PP6R1 acts as a scaffold with separate regions for binding to protein phosphatase 6 and to ankyrin repeat protein 28); Homo sapiens [Stefansson 2008]
- PP7; Homo sapiens, Arabidopsis thaliana [Huang 1998, Kutuzov 1998, Andreeva 2001a, Andreeva 2001b, Genoud 2008, Uhrig 2013]
- PPA2; Homo sapiens [Hoffman 2017]
- PPE-1 (protein phosphatase 2A catalytic subunit); Neurospora crassa [Choi 2008]
- PPEF1; Homo sapiens [Cohen 2004]
- PPEF2; Homo sapiens [Cohen 2004]
- PPG1; Pyricularia oryzae [Du 2013]
- Pph1; Myxococcus xanthus [Janczarek 2018]
- Pph21p (a PP2Ac ortholog); Saccharomyces cerevisiae [Vazquez-Martin 2008]
- Pph21p/Pph22p (C subunit of PP2A); Saccharomyces cerevisiae [Li 2008]
- Pph22p; Saccharomyces cerevisiae [Zabrocki 2002]
- Pph3p; Saccharomyces cerevisiae [Vazquez-Martin 2008]
- pphA; Synechocystis sp. PCC 6803, Escherichia coli [Janczarek 2018]
- PphC; Escherichia coli [Rajagopalan 2018]
- PPI; Homo sapiens [Fortwendel 2009, Chen 2008b]
- PPI1; Mus musculus [Nicolaou 2009a]
- PPIalpha; Homo sapiens [Fortwendel 2009]
- PPM family phosphatase; Homo sapiens [Ryan 2009]
- PPM phosphatase; Mycobacterium tuberculosis, Mycoplasmopsis synoviae [Janczarek 2018, Menegatti 2015]
- PPM1D; Homo sapiens [Yamaguchi 2006]
- PPM1D/Wip1; Homo sapiens [Lu 2008]
- PPM1F; Homo sapiens [Harvey 2004]

References:
[Honkanen 1991] Honkanen, R.E.; Zwiller, J.; Daily, S.L.; Khatra, B.S.; Dukelow, M.; Boynton, A.L. Identification, purification, and characterization of a novel serine/threonine protein phosphatase from bovine brain (1991), J. Biol. Chem., 266, 6614-6619.
[Yokoyama 1996] Yokoyama, N.; Kobayashi, T.; Tamura, S.; Sugiya, H. Purification and characterization of protein phosphatase 2C in rat parotid acinar cells: two forms of Mg2+-avtivated histone phosphatase and phosphorylation by cAMP-dependent protein kinase (1996), Arch. Biochem. Biophys., 331, 1-8.
[Huang 1998] Huang, X.; Honkanen, R.E. Molecular cloning, expression, and characterization of a novel human serine/threonine protein phosphatase PP7, that is homologous to Drosophila retinal degeneration C gene product (rdgC) (1998), J. Biol. Chem., 273, 1462-1468.
[Kutuzov 1998] Kutuzov, M.A.; Evans, D.E.; Andreeva, A.V. Expression and characterization of PP7, a novel plant protein Ser/Thr phosphatase distantly related to RdgC/PPEF and PP5 (1998), FEBS Lett., 440, 147-152.
[Andreeva 2001a] Andreeva, A.V.; Solov'eva, O.V.; Kakuev, D.L.; Kutuzov, M.A. Purification of plant protein phosphatase PP7 and evidence for its redox regulation (2001), Arch. Biochem. Biophys., 396, 65-70.
[Awotunde 2000] Awotunde, O.S.; Sugajska, E.; Zolnierowicz, S.; Muszynska, G. Characterisation of two protein phosphatase 2A holoenzymes from maize seedlings (2000), Biochim. Biophys. Acta, 1480, 65-76.
[Zabrocki 2002] Zabrocki, P.; Swiatek, W.; Sugajska, E.; Thevelein, J.M.; Wera, S.; Zolnierowicz, S. The Saccharomyces cerevisiae type 2A protein phosphatase Pph22p is biochemically different from mammalian PP2A (2002), Eur. J. Biochem., 269, 3372-3382.
[Andreeva 2001b] Andreeva, A.V.; Kutuzov, M.A. Nuclear localization of the plant protein Ser/Thr phosphatase PP7 (2001), Mol. Cell. Biol. Res. Commun., 4, 345-352.
[de la Fuente van Bentem 2003] de la Fuente van Bentem, S.; Vossen, J.H.; Vermeer, J.E.; de Vroomen, M.J.; Gadella, T.W., Jr.; Haring, M.A.; Cornelissen, B.J. The subcellular localization of plant protein phosphatase 5 isoforms is determined by alternative splicing (2003), Plant Physiol., 133, 702-712.
[Kloeker 2003] Kloeker, S.; Reed, R.; McConnell, J.L.; Chang, D.; Tran, K.; Westphal, R.S.; Law, B.K.; Colbran, R.J.; Kamoun, M.; Campbell, K.S.; Wadzinski, B.E. Parallel purification of three catalytic subunits of the protein serine/threonine phosphatase 2A family (PP2A(C), PP4(C), and PP6(C)) and analysis of the interaction of PP2A(C) with alpha4 protein (2003), Protein Expr. Purif., 31, 19-33.
[Cohen 2004] Cohen, P.T.W Overview of protein serine/threonine phosphatases (2004), Topics in Current Genetics (Arino, J. , Alexander, D. R. Eds. ) Springer, 5, 1-20.
[Chinkers 2004] Chinkers, M. PP5: the TPR phosphatase (2004), Topics in Current Genetics (Arino, J. , Alexander, D. R. Eds. ) Springer, 5, 107-130.
[Hilioti 2004] Hilioti, Z.; Cunningham, K.W. Calcineurin: roles of the Ca2+/calmodulin-dependent protein phosphatase in diverse eukaryotes (2004), Topics in Current Genetics (Arino, J. , Alexander, D. R. Eds. ) Springer, 5, 73-90.
[Hall 2006] Hall, D.D.; Feekes, J.A.; Arachchige Don, A.S.; Shi, M.; Hamid, J.; Chen, L.; Strack, S.; Zamponi, G.W.; Horne, M.C.; Hell, J.W. Binding of protein phosphatase 2A to the L-type calcium channel Cav1.2 next to Ser1928, its main PKA site, is critical for Ser1928 dephosphorylation (2006), Biochemistry, 45, 3448-3459.
[Zhang 2005a] Zhang, X.; Wu, J.; Lei, Y.; Fang, L.; Willis, W.D. Protein phosphatase modulates the phosphorylation of spinal cord NMDA receptors in rats following intradermal injection of capsaicin (2005), Brain Res. Mol. Brain Res., 138, 264-272.
[Gallego 2005] Gallego, M.; Virshup, D.M. Protein serine/threonine phosphatases: life, death, and sleeping (2005), Curr. Opin. Cell Biol., 17, 197-202.
[Haneda 2004] Haneda, M.; Kojima, E.; Nishikimi, A.; Hasegawa, T.; Nakashima, I.; Isobe, K. Protein phosphatase 1, but not protein phosphatase 2A, dephosphorylates DNA-damaging stress-induced phospho-serine 15 of p53 (2004), FEBS Lett., 567, 171-174.
[Cohen 2005] Cohen, P.T.; Philp, A.; Vazquez-Martin, C. Protein phosphatase 4 - from obscurity to vital functions (2005), FEBS Lett., 579, 3278-3286.
[Zhang 2005b] Zhang, X.; Ozawa, Y.; Lee, H.; Wen, Y.D.; Tan, T.H.; Wadzinski, B.E.; Seto, E. Histone deacetylase 3 (HDAC3) activity is regulated by interaction with protein serine/threonine phosphatase 4 (2005), Genes Dev., 19, 827-839.
[Hatori 2004] Hatori, H.; Zenkoh, T.; Kobayashi, M.; Ohtsu, Y.; Shigematsu, N.; Setoi, H.; Hino, M.; Handa, H. FR225659-binding proteins: identification as serine/threonine protein phosphatase PP1 and PP2A using high-performance affinity beads (2004), J. Antibiot., 57, 456-461.
[Harvey 2004] Harvey, B.P.; Banga, S.S.; Ozer, H.L. Regulation of the multifunctional Ca2+/calmodulin-dependent protein kinase II by the PP2C phosphatase PPM1F in fibroblasts (2004), J. Biol. Chem., 279, 24889-24898.
[Anderson 2004] Anderson, K.A.; Noeldner, P.K.; Reece, K.; Wadzinski, B.E.; Means, A.R. Regulation and function of the calcium/calmodulin-dependent protein kinase IV/protein serine/threonine phosphatase 2A signaling complex (2004), J. Biol. Chem., 279, 31708-31716.
[Swingle 2004] Swingle, M.R.; Honkanen, R.E.; Ciszak, E.M. Structural basis for the catalytic activity of human serine/threonine protein phosphatase-5 (2004), J. Biol. Chem., 279, 33992-33999.
[Mihindukulasuriya 2004] Mihindukulasuriya, K.A.; Zhou, G.; Qin, J.; Tan, T.H. Protein phosphatase 4 interacts with and down-regulates insulin receptor substrate 4 following tumor necrosis factor-alpha stimulation (2004), J. Biol. Chem., 279, 46588-46594.
[Zhou 2004] Zhou, G.; Golden, T.; Aragon, I.V.; Honkanen, R.E. Ser/Thr protein phosphatase 5 inactivates hypoxia-induced activation of an apoptosis signal-regulating kinase 1/MKK-4/JNK signaling cascade (2004), J. Biol. Chem., 279, 46595-46605.
[Koren 2004] Koren, R.; Rainis, L.; Kleinberger, T. The scaffolding A/Tpd3 subunit and high phosphatase activity are dispensable for Cdc55 function in the Saccharomyces cerevisiae spindle checkpoint and in cytokinesis (2004), J. Biol. Chem., 279, 48598-48606.
[Gibbons 2005] Gibbons, J.A.; Weiser, D.C.; Shenolikar, S. Importance of a surface hydrophobic pocket on protein phosphatase-1 catalytic subunit in recognizing cellular regulators (2005), J. Biol. Chem., 280, 15903-15911.
[Kray 2005] Kray, A.E.; Carter, R.S.; Pennington, K.N.; Gomez, R.J.; Sanders, L.E.; Llanes, J.M.; Khan, W.N.; Ballard, D.W.; Wadzinski, B.E. Positive regulation of IkappaB kinase signaling by protein serine/threonine phosphatase 2A (2005), J. Biol. Chem., 280, 35974-35982.
[Van Kanegan 2005] Van Kanegan, M.J.; Adams, D.G.; Wadzinski, B.E.; Strack, S. Distinct protein phosphatase 2A heterotrimers modulate growth factor signaling to extracellular signal-regulated kinases and Akt (2005), J. Biol. Chem., 280, 36029-36036.
[Thelin 2005] Thelin, W.R.; Kesimer, M.; Tarran, R.; Kreda, S.M.; Grubb, B.R.; Sheehan, J.K.; Stutts, M.J.; Milgram, S.L. The cystic fibrosis transmembrane conductance regulator is regulated by a direct interaction with the protein phosphatase 2A (2005), J. Biol. Chem., 280, 41512-41520.
[Adams 2005] Adams, D.G.; Coffee, R.L., Jr.; Zhang, H.; Pelech, S.; Strack, S.; Wadzinski, B.E. Positive regulation of Raf1-MEK1/2-ERK1/2 signaling by protein serine/threonine phosphatase 2A holoenzymes (2005), J. Biol. Chem., 280, 42644-42654.
[Takahashi 2006] Takahashi, K.; Nakajima, E.; Suzuki, K. Involvement of protein phosphatase 2A in the maintenance of E-cadherin-mediated cell-cell adhesion through recruitment of IQGAP1 (2006), J. Cell. Physiol., 206, 814-820.
[Lai 2005] Lai, S.M.; Le Moual, H. PrpZ, a Salmonella enterica serovar typhi serine/threonine protein phosphatase 2C with dual substrate specificity (2005), Microbiology, 151, 1159-1167.
[Jin 2004] Jin, F.; Ji, C.; Liu, L.; Dai, J.; Gu, S.; Sun, X.; Xie, Y.; Mao, Y. Molecular cloning and characterization of a novel human protein phosphatase 2C cDNA (PP2C epsilon) (2004), Mol. Biol. Rep., 31, 197-202.
[Crossthwaite 2006] Crossthwaite, A.J.; Ciruela, A.; Rayner, T.F.; Cooper, D.M. A direct interaction between the N terminus of adenylyl cyclase AC8 and the catalytic subunit of protein phosphatase 2A (2006), Mol. Pharmacol., 69, 608-617.
[Yu 2005] Yu, R.M.K.; Wong, M.M.; Jack, R.W.; Kong, R.Y. Structure, evolution and expression of a second subfamily of protein phosphatase 2A catalytic subunit genes in the rice plant (Oryza sativa L.) (2005), Planta, 222, 757-768.
[Gentile 2006] Gentile, S.; Darden, T.; Erxleben, C.; Romeo, C.; Russo, A.; Martin, N.; Rossie, S.; Armstrong, D.L. Rac GTPase signaling through the PP5 protein phosphatase (2006), Proc. Natl. Acad. Sci. USA, 103, 5202-5206.
[Chung 2007] Chung, H.Y.; Cha, B.; Kim, H. Inhibition of serine-threonine protein phosphatases in monocyte chemoattractant protein-1 expression in Helicobacter pylori-stimulated gastric epithelial cells (2007), Ann. N. Y. Acad. Sci., 1095, 220-227.
[El-Armouche 2006] El-Armouche, A.; Bednorz, A.; Pamminger, T.; Ditz, D.; Didie, M.; Dobrev, D.; Eschenhagen, T. Role of calcineurin and protein phosphatase-2A in the regulation of phosphatase inhibitor-1 in cardiac myocytes (2006), Biochem. Biophys. Res. Commun., 346, 700-706.
[Escargueil 2007] Escargueil, A.E.; Larsen, A.K. Mitosis-specific MPM-2 phosphorylation of DNA topoisomerase IIalpha is regulated directly by protein phosphatase 2A (2007), Biochem. J., 403, 235-242.
[Codreanu 2006] Codreanu, S.G.; Adams, D.G.; Dawson, E.S.; Wadzinski, B.E.; Liebler, D.C. Inhibition of protein phosphatase 2A activity by selective electrophile alkylation damage (2006), Biochemistry, 45, 10020-10029.
[Yamaguchi 2006] Yamaguchi, H.; Durell, S.R.; Feng, H.; Bai, Y.; Anderson, C.W.; Appella, E. Development of a substrate-based cyclic phosphopeptide inhibitor of protein phosphatase 2Cdelta, Wip1 (2006), Biochemistry, 45, 13193-13202.
[Xie 2006] Xie, X.J.; Xue, C.Z.; Huang, W.; Yu, D.Y.; Wei, Q. The beta12-beta13 loop is a key regulatory element for the activity and properties of the catalytic domain of protein phosphatase 1 and 2B (2006), Biol. Chem., 387, 1461-1467.
[Kochinyan 2007] Kochinyan, S.; Sun, L.; Ghosh, I.; Barshevsky, T.; Xu, J.; Xu, M.Q. Use of intein-mediated phosphoprotein arrays to study substrate specificity of protein phosphatases (2007), Biotechniques, 42, 63-69.
[Baek 2007] Baek, S.; Seeling, J.M. Identification of a novel conserved mixed-isoform B56 regulatory subunit and spatiotemporal regulation of protein phosphatase 2A during Xenopus laevis development (2007), BMC Dev. Biol., 7, 139.
[Miglietta 2006] Miglietta, A.; Bozzo, F.; Gabriel, L.; Bocca, C.; Canuto, R.A. Extracellular signal-regulated kinase 1/2 and protein phosphatase 2A are involved in the antiproliferative activity of conjugated linoleic acid in MCF-7 cells (2006), Br. J. Nutr., 96, 22-27.
[Bos 2006] Bos, C.L.; Diks, S.H.; Hardwick, J.C.; Walburg, K.V.; Peppelenbosch, M.P.; Richel, D.J. Protein phosphatase 2A is required for mesalazine-dependent inhibition of Wnt/beta-catenin pathway activity (2006), Carcinogenesis, 27, 2371-2382.
[Terry 2006] Terry, M.; Walker, D.D.; Ferrari, M.B. Protein phosphatase activity is necessary for myofibrillogenesis (2006), Cell Biochem. Biophys., 45, 265-278.
[Meiselbach 2006] Meiselbach, H.; Sticht, H.; Enz, R. Structural analysis of the protein phosphatase 1 docking motif: molecular description of binding specificities identifies interacting proteins (2006), Chem. Biol., 13, 49-59.
[Avci 2007] Avci, C.B.; Sahin, F.; Gunduz, C.; Selvi, N.; Aydin, H.H.; Oktem, G.; Topcuoglu, N.; Saydam, G. Protein phosphatase 2A (PP2A) has a potential role in CAPE-induced apoptosis of CCRF-CEM cells via effecting human telomerase reverse transcriptase activity (2007), Hematology, 12, 519-525.
[Dai 2006] Dai, J.; Zhang, J.; Sun, Y.; Wu, Q.; Sun, L.; Ji, C.; Gu, S.; Feng, C.; Xie, Y.; Mao, Y. Characterization of a novel human protein phosphatase 2C family member, PP2Ckappa (2006), Int. J. Mol. Med., 17, 1117-1123.
[Azad 2006] Azad, M.A.; Sawa, Y.; Ishikawa, T.; Shibata, H. Purification and characterization of protein phosphatase 2A from petals of the tulip Tulipa gesnerina (2006), J. Biochem. Mol. Biol., 39, 671-676.
[Kajino 2006] Kajino, T.; Ren, H.; Iemura, S.; Natsume, T.; Stefansson, B.; Brautigan, D.L.; Matsumoto, K.; Ninomiya-Tsuji, J. Protein phosphatase 6 down-regulates TAK1 kinase activation in the IL-1 signaling pathway (2006), J. Biol. Chem., 281, 39891-39896.
[Jang 2007] Jang, Y.J.; Ji, J.H.; Choi, Y.C.; Ryu, C.J.; Ko, S.Y. Regulation of Polo-like kinase 1 by DNA damage in mitosis. Inhibition of mitotic PLK-1 by protein phosphatase 2A (2007), J. Biol. Chem., 282, 2473-2482.
[Ricotta 2008] Ricotta, D.; Hansen, J.; Preiss, C.; Teichert, D.; Hoening, S. Characterization of a protein phosphatase 2A holoenzyme (PP2A) that dephosphorylates the clathrin adaptors AP-1 and AP-2 (2008), J. Biol. Chem., 283, 5510-551.
[Tao 2006] Tao, G.Z.; Toivola, D.M.; Zhou, Q.; Strnad, P.; Xu, B.; Michie, S.A.; Omary, M.B. Protein phosphatase-2A associates with and dephosphorylates keratin 8 after hyposmotic stress in a site- and cell-specific manner (2006), J. Cell Sci., 119, 1425-1432.
[Rogers 2006] Rogers, J.P.; Beuscher, A.E.; Flajolet, M.; McAvoy, T.; Nairn, A.C.; Olson, A.J.; Greengard, P. Discovery of protein phosphatase 2C inhibitors by virtual screening (2006), J. Med. Chem., 49, 1658-1667.
[Anderson 2006] Anderson, S.; Jones, C.; Saha, L.; Chaudhuri, M. Functional characterization of the serine/threonine protein phosphatase 5 from Trypanosoma brucei (2006), J. Parasitol., 92, 1152-1161.
[Choi 2008] Choi, Y.E.; Shim, W.B. Functional characterization of Fusarium verticillioides CPP1, a gene encoding a putative protein phosphatase 2A catalytic subunit (2008), Microbiology, 154, 326-336.
[Madrid 2007] Madrid, M.; Nunez, A.; Soto, T.; Vicente-Soler, J.; Gacto, M.; Cansado, J. Stress-activated protein kinase-mediated down-regulation of the cell integrity pathway mitogen-activated protein kinase Pmk1p by protein phosphatases (2007), Mol. Biol. Cell, 18, 4405-4419.
[Prickett 2007] Prickett, T.D.; Brautigan, D.L. Cytokine activation of p38 mitogen-activated protein kinase and apoptosis is opposed by alpha-4 targeting of protein phosphatase 2A for site-specific dephosphorylation of MEK3 (2007), Mol. Cell. Biol., 27, 4217-4227.
[Shmueli 2006] Shmueli, A.; Gdalyahu, A.; Sapoznik, S.; Sapir, T.; Tsukada, M.; Reiner, O. Site-specific dephosphorylation of doublecortin (DCX) by protein phosphatase 1 (PP1) (2006), Mol. Cell. Neurosci., 32, 15-26.
[Chen 2007] Chen, Y.; Xu, Y.; Bao, Q.; Xing, Y.; Li, Z.; Lin, Z.; Stock, J.B.; Jeffrey, P.D.; Shi, Y. Structural and biochemical insights into the regulation of protein phosphatase 2A by small t antigen of SV40 (2007), Nat. Struct. Mol. Biol., 14, 527-534.
[Cho 2007] Cho, U.S.; Xu, W. Crystal structure of a protein phosphatase 2A heterotrimeric holoenzyme (2007), Nature, 445, 53-57.
[Foley 2007] Foley, T.D.; Petro, L.A.; Stredny, C.M.; Coppa, T.M. Oxidative inhibition of protein phosphatase 2A activity: role of catalytic subunit disulfides (2007), Neurochem. Res., 32, 1957-1964.
[Blakeslee 2008] Blakeslee, J.J.; Zhou, H.W.; Heath, J.T.; Skottke, K.R.; Barrios, J.A.; Liu, S.Y.; Delong, A. Specificity of RCN1-mediated protein phosphatase 2A regulation in meristem organization and stress response in roots (2008), Plant Physiol., 146, 539-553.
[Hombauer 2007] Hombauer, H.; Weismann, D.; Mudrak, I.; Stanzel, C.; Fellner, T.; Lackner, D.H.; Ogris, E. Generation of active protein phosphatase 2A is coupled to holoenzyme assembly (2007), PLoS Biol., 5, e155.
[Eichhorn 2007] Eichhorn, P.J.; Creyghton, M.P.; Wilhelmsen, K.; van Dam, H.; Bernards, R. A RNA interference screen identifies the protein phosphatase 2A subunit PR55gamma as a stress-sensitive inhibitor of c-SRC (2007), PLoS Genet., 3, e218.
[Dimitropoulou 2007] Dimitropoulou, C.; West, L.; Field, M.B.; White, R.E.; Reddy, L.M.; Falck, J.R.; Imig, J.D. Protein phosphatase 2A and Ca2+-activated K+ channels contribute to 11,12-epoxyeicosatrienoic acid analog mediated mesenteric arterial relaxation (2007), Prostaglandins Other Lipid Mediat., 83, 50-61.
[Shah 2006] Shah, B.H.; Catt, K.J. Protein phosphatase 5 as a negative key regulator of Raf-1 activation (2006), Trends Endocrinol. Metab., 17, 382-384.
[Stefansson 2008] Stefansson, B.; Ohama, T.; Daugherty, A.E.; Brautigan, D.L. Protein phosphatase 6 regulatory subunits composed of ankyrin repeat domains (2008), Biochemistry, 47, 1442-1451.
[Golden 2008a] Golden, T.; Aragon, I.V.; Rutland, B.; Tucker, J.A.; Shevde, L.A.; Samant, R.S.; Zhou, G.; Amable, L.; Skarra, D.; Honkanen, R.E. Elevated levels of Ser/Thr protein phosphatase 5 (PP5) in human breast cancer (2008), Biochim. Biophys. Acta, 1782, 259-270.
[Mourtada-Maarabouni 2008] Mourtada-Maarabouni, M.; Williams, G.T. Protein phosphatase 4 regulates apoptosis, proliferation and mutation rate of human cells (2008), Biochim. Biophys. Acta, 1783, 1490-1502.
[Eichhorn 2009] Eichhorn, P.J.; Creyghton, M.P.; Bernards, R. Protein phosphatase 2A regulatory subunits and cancer (2009), Biochim. Biophys. Acta, 1795, 1-15.
[Deng 2009a] Deng, X.; Gao, F.; May, W.S. Protein phosphatase 2A inactivates Bcl2s antiapoptotic function by dephosphorylation and up-regulation of Bcl2-p53 binding (2009), Blood, 113, 422-428.
[Golden 2008b] Golden, T.; Swingle, M.; Honkanen, R.E. The role of serine/threonine protein phosphatase type 5 (PP5) in the regulation of stress-induced signaling networks and cancer (2008), Cancer Metastasis Rev., 27, 169-178.
[Lu 2008] Lu, G.; Wang, Y. Functional diversity of mammalian type 2C protein phosphatase isoforms: new tales from an old family (2008), Clin. Exp. Pharmacol. Physiol., 35, 107-112.
[Yi 2008] Yi, K.D.; Simpkins, J.W. Protein phosphatase 1, protein phosphatase 2A, and calcineurin play a role in estrogen-mediated neuroprotection (2008), Endocrinology, 149, 5235-5243.
[Brandt 2008] Brandt, N.; Franke, K.; Johannes, S.; Buck, F.; Harder, S.; Hassel, B.; Nitsch, R.; Schumacher, S. B56beta, a regulatory subunit of protein phosphatase 2A, interacts with CALEB/NGC and inhibits CALEB/NGC-mediated dendritic branching (2008), FASEB J., 22, 2521-2533.
[Vazquez-Martin 2008] Vazquez-Martin, C.; Rouse, J.; Cohen, P.T. Characterization of the role of a trimeric protein phosphatase complex in recovery from cisplatin-induced versus noncrosslinking DNA damage (2008), FEBS J., 275, 4211-4221.
[Chen 2008a] Chen, L.; Dong, W.; Zou, T.; Ouyang, L.; He, G.; Liu, Y.; Qi, Y. Protein phosphatase 4 negatively regulates LPS cascade by inhibiting ubiquitination of TRAF6 (2008), FEBS Lett., 582, 2843-2849.
[Fan 2009] Fan, J.; Wu, M.; Jiang, L.; Shen, S.H. A serine/threonine protein phosphatase-like protein, CaPTC8, from Candida albicans defines a new PPM subfamily (2009), Gene, 430, 64-76.
[Sahin 2008] Sahin, F.; Celik, H.A.; Aydin, H.H.; Oktem, G.; Omay, S.B.; Saydam, G. The interaction between taxoids and serine/threonine protein phosphatase activities during taxan-induced apoptosis of HL 60 leukemic cells (2008), Hematology, 13, 215-223.
[Xie 2009] Xie, X.J.; Huang, W.; Xue, C.Z.; Wei, Q. The nonconserved N-terminus of protein phosphatase 2B confers its properties to protein phosphatase 1 (2009), IUBMB Life, 61, 178-183.
[Kim 2008] Kim, S.I.; Kwak, J.H.; Wang, L.; Choi, M.E. Protein phosphatase 2A is a negative regulator of transforming growth factor-beta1-induced TAK1 activation in mesangial cells (2008), J. Biol. Chem., 283, 10753-10763.
[Gushiken 2008] Gushiken, F.C.; Patel, V.; Liu, Y.; Pradhan, S.; Bergeron, A.L.; Peng, Y.; Vijayan, K.V. Protein phosphatase 2A negatively regulates integrin alpha(IIb)beta(3) signaling (2008), J. Biol. Chem., 283, 12862-12869.
[Kang 2009] Kang, Y.; Lee, J.H.; Hoan, N.N.; Sohn, H.M.; Chang, I.Y.; You, H.J. Protein phosphatase 5 regulates the function of 53BP1 after NCS-induced DNA damage (2009), J. Biol. Chem., 284, 9845-9853.
[Toyo-oka 2008] Toyo-oka, K.; Mori, D.; Yano, Y.; Shiota, M.; Iwao, H.; Goto, H.; Inagaki, M.; Hiraiwa, N.; Muramatsu, M.; Wynshaw-Boris, A.; Yoshiki, A.; Hirotsune, S. Protein phosphatase 4 catalytic subunit regulates Cdk1 activity and microtubule organization via NDEL1 dephosphorylation (2008), J. Cell Biol., 180, 1133-1147.
[Pal 2008] Pal, G.; Paraz, M.T.; Kellogg, D.R. Regulation of Mih1/Cdc25 by protein phosphatase 2A and casein kinase 1 (2008), J. Cell Biol., 180, 931-945.
[Vereshchagina 2008] Vereshchagina, N.; Ramel, M.C.; Bitoun, E.; Wilson, C. The protein phosphatase PP2A-B subunit Widerborst is a negative regulator of cytoplasmic activated Akt and lipid metabolism in Drosophila (2008), J. Cell Sci., 121, 3383-3392.
[Yoo 2008] Yoo, S.J.; Jimenez, R.H.; Sanders, J.A.; Boylan, J.M.; Brautigan, D.L.; Gruppuso, P.A. The alpha4-containing form of protein phosphatase 2A in liver and hepatic cells (2008), J. Cell. Biochem., 105, 290-300.
[Kelker 2009] Kelker, M.S.; Page, R.; Peti, W. Crystal structures of protein phosphatase-1 bound to nodularin-R and tautomycin: a novel scaffold for structure-based drug design of serine/threonine phosphatase inhibitors (2009), J. Mol. Biol., 385, 11-21.
[Wang 2008b] Wang, N.; Leung, H.T.; Pak, W.L.; Carl, Y.T.; Wadzinski, B.E.; Shieh, B.H. Role of protein phosphatase 2A in regulating the visual signaling in Drosophila (2008), J. Neurosci., 28, 1444-1451.
[Wilkerson 2008] Wilkerson, J.E.; Satriotomo, I.; Baker-Herman, T.L.; Watters, J.J.; Mitchell, G.S. Okadaic acid-sensitive protein phosphatases constrain phrenic long-term facilitation after sustained hypoxia (2008), J. Neurosci., 28, 2949-2958.
[Zhao 2008] Zhao, J.; Wu, H.W.; Chen, Y.J.; Tian, H.P.; Li, L.X.; Han, X.; Guo, J. Protein phosphatase 2A-negative regulation of the protective signaling pathway of Ca2+/CaM-dependent ERK activation in cerebral ischemia (2008), J. Neurosci. Res., 86, 2733-2745.
[Li 2008] Li, Y.; Wei, H.; Hsieh, T.C.; Pallas, D.C. Cdc55p-mediated E4orf4 growth inhibition in Saccharomyces cerevisiae is mediated only in part via the catalytic subunit of protein phosphatase 2A (2008), J. Virol., 82, 3612-3623.
[Xu 2008] Xu, Y.; Chen, Y.; Zhang, P.; Jeffrey, P.D.; Shi, Y. Structure of a protein phosphatase 2A holoenzyme: insights into B55-mediated Tau dephosphorylation (2008), Mol. Cell, 31, 873-885.
[Van Kanegan 2009] Van Kanegan, M.J.; Strack, S. The protein phosphatase 2A regulatory subunits B'beta and B'delta mediate sustained TrkA neurotrophin receptor autophosphorylation and neuronal differentiation (2009), Mol. Cell. Biol., 29, 662-674.
[Li 2009] Li, H.; Okamoto, K.; Peart, M.J.; Prives, C. Lysine-independent turnover of cyclin G1 can be stabilized by Balpha subunits of protein phosphatase 2A (2009), Mol. Cell. Biol., 29, 919-928.
[Jones 2008] Jones, C.; Anderson, S.; Singha, U.K.; Chaudhuri, M. Protein phosphatase 5 is required for Hsp90 function during proteotoxic stresses in Trypanosoma brucei (2008), Parasitol. Res., 102, 835-844.
[Moes 2008] Moes, D.; Himmelbach, A.; Korte, A.; Haberer, G.; Grill, E. Nuclear localization of the mutant protein phosphatase abi1 is required for insensitivity towards ABA responses in Arabidopsis (2008), Plant J., 54, 806-819.
[Genoud 2008] Genoud, T.; Santa Cruz, M.T.; Kulisic, T.; Sparla, F.; Fankhauser, C.; Metraux, J.P. The protein phosphatase 7 regulates phytochrome signaling in Arabidopsis (2008), PLoS ONE, 3, e2699.
[Martin 2008] Martin, M.; Potente, M.; Janssens, V.; Vertommen, D.; Twizere, J.C.; Rider, M.H.; Goris, J.; Dimmeler, S.; Kettmann, R.; Dequiedt, F. Protein phosphatase 2A controls the activity of histone deacetylase 7 during T cell apoptosis and angiogenesis (2008), Proc. Natl. Acad. Sci. USA, 105, 4727-4732.
[Wang 2008c] Wang, B.; Zhang, P.; Wei, Q. Recent progress on the structure of Ser/Thr protein phosphatases (2008), Sci. China C Life Sci., 51, 487-494.
[Ryan 2009] Ryan, K.; Khleborodova, A.; Pan, J.; Ryan, X.P. Small molecule activators of pre-mRNA 3 cleavage (2009), RNA, 15, 483-492.
[Volpe 2009] Volpe, G.; Cotroneo, E.; Moscone, D.; Croci, L.; Cozzi, L.; Ciccaglioni, G.; Palleschi, G. A bienzyme electrochemical probe for flow injection analysis of okadaic acid based on protein phosphatase-2A inhibition: an optimization study (2009), Anal. Biochem., 385, 50-56.
[Fortwendel 2009] Fortwendel, J.R.; Juvvadi, P.R.; Pinchai, N.; Perfect, B.Z.; Alspaugh, J.A.; Perfect, J.R.; Steinbach, W.J. Differential effects of inhibiting chitin and 1,3-{beta}-D-glucan synthesis in ras and calcineurin mutants of Aspergillus fumigatus (2009), Antimicrob. Agents Chemother., 53, 476-482.
[Nicolaou 2009a] Nicolaou, P.; Rodriguez, P.; Ren, X.; Zhou, X.; Qian, J.; Sadayappan, S.; Mitton, B.; Pathak, A.; Robbins, J.; Hajjar, R.J.; Jones, K.; Kranias, E.G. Inducible expression of active protein phosphatase-1 inhibitor-1 enhances basal cardiac function and protects against ischemia/reperfusion injury (2009), Circ. Res., 104, 1012-1020.
[Chen 2008b] Chen, G.; Zhou, X.; Nicolaou, P.; Rodriguez, P.; Song, G.; Mitton, B.; Pathak, A.; Zachariah, A.; Fan, G.C.; Dorn, G.W.; Kranias, E.G. A human polymorphism of protein phosphatase-1 inhibitor-1 is associated with attenuated contractile response of cardiomyocytes to beta-adrenergic stimulation (2008), FASEB J., 22, 1790-1796.
[Juhasz 2009] Juhasz, T.; Matta, C.; Veress, G.; Nagy, G.; Szijgyarto, Z.; Molnar, Z.; Fodor, J.; Zakany, R.; Gergely, P. Inhibition of calcineurin by cyclosporine A exerts multiple effects on human melanoma cell lines HT168 and WM35 (2009), Int. J. Oncol., 34, 995-1003.
[Kilili 2010] Kilili, G.K.; Kyriakis, J.M. Mammalian Ste20-like kinase (Mst2) indirectly supports Raf-1/ERK pathway activity via maintenance of protein phosphatase-2A catalytic subunit levels and consequent suppression of inhibitory Raf-1 phosphorylation (2010), J. Biol. Chem., 285, 15076-15087.
[Nicolaou 2009b] Nicolaou, P.; Hajjar, R.J.; Kranias, E.G. Role of protein phosphatase-1 inhibitor-1 in cardiac physiology and pathophysiology (2009), J. Mol. Cell. Cardiol., 47, 365-371.
[Rubiolo 2012] Rubiolo, J.A.; Lopez-Alonso, H.; Alfonso, A.; Vega, F.V.; Vieytes, M.R.; Botana, L.M. Characterization and activity determination of the human protein phosphatase 2A catalytic subunit alpha expressed in insect larvae (2012), Appl. Biochem. Biotechnol., 167, 918-928.
[Shi 2012] Shi, J.; Gu, P.; Zhu, Z.; Liu, J.; Chen, Z.; Sun, X.; Chen, W.; Gao, X.; Zhang, Z. Protein phosphatase 2A effectively modulates basal L-type Ca2+ current by dephosphorylating Cav1.2 at serine 1866 in mouse cardiac myocytes (2012), Biochem. Biophys. Res. Commun., 418, 792-798.
[Du 2013] Du, Y.; Shi, Y.; Yang, J.; Chen, X.; Xue, M.; Zhou, W.; Peng, Y.L. A serine/threonine-protein phosphatase PP2A catalytic subunit is essential for asexual development and plant infection in Magnaporthe oryzae (2013), Curr. Genet., 59, 33-41.
[Zhang 2013] Zhang, M.; Yogesha, S.D.; Mayfield, J.E.; Gill, G.N.; Zhang, Y. Viewing serine/threonine protein phosphatases through the eyes of drug designers (2013), FEBS J., 280, 4739-4760.
[Sents 2013] Sents, W.; Ivanova, E.; Lambrecht, C.; Haesen, D.; Janssens, V. The biogenesis of active protein phosphatase 2A holoenzymes: a tightly regulated process creating phosphatase specificity (2013), FEBS J., 280, 644-661.
[Amsailale 2014] Amsailale, R.; Beyaert, M.; Smal, C.; Janssens, V.; Van Den Neste, E.; Bontemps, F. Protein phosphatase 2A regulates deoxycytidine kinase activity via Ser-74 dephosphorylation (2014), FEBS Lett., 588, 727-732.
[Haeseleer 2013] Haeseleer, F.; Sokal, I.; Gregory, F.D.; Lee, A. Protein phosphatase 2A dephosphorylates CaBP4 and regulates CaBP4 function (2013), Invest. Ophthalmol. Vis. Sci., 54, 1214-1226.
[Taira 2013] Taira, J.; Kida, Y.; Kuwano, K.; Higashimoto, Y. Protein phosphatase 2A dephosphorylates phosphoserines in nucleocytoplasmic shuttling and secretion of high mobility group box 1 (2013), J. Biochem., 154, 299-308.
[Okamura 2013] Okamura, H.; Yoshida, K.; Yang, D.; Haneji, T. Protein phosphatase 2A Calpha regulates osteoblast differentiation and the expressions of bone sialoprotein and osteocalcin via osterix transcription factor (2013), J. Cell. Physiol., 228, 1031-1037.
[Kasa 2013] Kasa, A.; Czikora, I.; Verin, A.D.; Gergely, P.; Csortos, C. Protein phosphatase 2A activity is required for functional adherent junctions in endothelial cells (2013), Microvasc. Res., 89, 86-94.
[Norris-Mullins 2014] Norris-Mullins, B.; Vacchina, P.; Morales, M.A. Catalytic activity of a novel serine/threonine protein phosphatase PP5 from Leishmania major (2014), Parasite, 21, 25.
[Chen 2014] Chen, J.; Hu, R.; Zhu, Y.; Shen, G.; Zhang, H. Arabidopsis thaliana phosphotyrosyl phosphatase activator is essential for protein phosphatase 2A holoenzyme assembly and plays important roles in hormone signaling, salt stress response, and plant development (2014), Plant Physiol., 166, 1519-1534.
[Park 2012] Park, J.H.; Kim, W.Y.; Chae, H.B.; Kim, M.G.; Lee, S.Y. Serine/threonine protein phosphatase 5 (PP5) interacts with substrate under heat stress conditions and forms protein complex in Arabidopsis (2012), Plant Signal. Behav., 7, 535-538.
[Uhrig 2013] Uhrig, R.G.; Labandera, A.M.; Moorhead, G.B. Arabidopsis PPP family of serine/threonine protein phosphatases: many targets but few engines (2013), Trends Plant Sci., 18, 505-513.
[Zhi 2015] Zhi, X.; Zhang, H.; He, C.; Wei, Y.; Bian, L.; Li, G. Serine/threonine protein phosphatase-5 accelerates cell growth and migration in human glioma (2015), Cell. Mol. Neurobiol., 35, 669-677 .
[Janczarek 2018] Janczarek, M.; Vinardell, J.M.; Lipa, P.; Karas, M. Hanks-type Serine/threonine protein kinases and phosphatases in bacteria roles in signaling and adaptation to various environments (2018), Int. J. Mol. Sci., 19, 2872-2901 .
[Rajagopalan 2018] Rajagopalan, K.; Dworkin, J. Identification and biochemical characterization of a novel protein phosphatase 2C-like Ser/Thr phosphatase in Escherichia coli (2018), J. Bacteriol., 200, e00225-18 .
[Menegatti 2015] Menegatti, A.C.O.; Vernal, J.; Terenzi, H. The unique serine/threonine phosphatase from the minimal bacterium Mycoplasma synoviae biochemical characterization and metal dependence (2015), J. Biol. Inorg. Chem., 20, 61-75 .
[Heijman 2017] Heijman, J.; Ghezelbash, S.; Wehrens, X.H.T.; Dobrev, D. Serine/threonine phosphatases in atrial fibrillation (2017), J. Mol. Cell. Cardiol., 103, 110-120 .
[Hoffman 2017] Hoffman, A.; Taleski, G.; Sontag, E. The protein serine/threonine phosphatases PP2A, PP1 and calcineurin A triple threat in the regulation of the neuronal cytoskeleton (2017), Mol. Cell. Neurosci., 84, 119-131 .
[Calvayrac 2018] Calvayrac, O.; Pradines, A.; Favre, G. RHOB expression controls the activity of serine/threonine protein phosphatase PP2A to modulate mesenchymal phenotype and invasion in non-small cell lung cancers (2018), Small GTPases, 9, 339-344 .
[Xu 2017] Xu, P.; Yong, B.; Shao, H.; Shen, J.; He, B.; Ma, Q.; Yuan, X.; Wang, Y. Cloning and characterization of a serine/threonine protein phosphatase 2A-encoding gene IbPP2A1 from Ipomoea batatas (L.) lam (2017), Turk. J. Biol., 41, 148-157 .